Curated chemical-gene interactions, Comparative Toxicogenomics Database
Organism: Rattus norvegicus

The compound results in decreased expression of mRNA:
- Acta2, Tagln (PMID 11035001)

The compound affects the localization of protein:
- Ppp1r9a (PMID 12052877)

Interactions in context:
- the compound inhibits the reaction [RHOA protein results in increased expression of ACTA2 mRNA] (PMID 11035001)
- the compound inhibits the reaction [Phenylephrine results in increased activity of GATA4 protein] (PMID 11739382)
- jasplakinolide inhibits the reaction [the compound promotes the reaction [IL1B protein results in increased expression of NOS2 protein]] (PMID 11502570)
- the compound promotes the reaction [IL1B protein results in increased expression of NOS2 protein] (PMID 11502570)
- the compound inhibits the reaction [Phenylephrine results in increased phosphorylation of and results in increased activity of MAPK1 protein] (PMID 11739382)
- the compound inhibits the reaction [Phenylephrine results in increased phosphorylation of and results in increased activity of MAPK3 protein] (PMID 11739382)

Effects on cell and tissue processes:
- the compound results in increased negative regulation of stress fiber assembly, in Mesangial Cells, Cells, Cultured (PMID 11502570)
- the compound results in increased sequestering of actin monomers, in Mesangial Cells, Cells, Cultured (PMID 11502570)
- the compound inhibits the reaction [RHOA protein results in increased stress fiber assembly], in Aorta, Thoracic, Myocytes, Smooth Muscle, Cells, Cultured (PMID 11035001)
- the compound results in decreased stress fiber assembly, in Aorta, Thoracic, Myocytes, Smooth Muscle, Cells, Cultured (PMID 11035001)

Compound: latrunculin B (MeSH C037068)
